Organism: Homo sapiens
Source: CORUM
Cell line: HeLa S3 cells
Purification: affinity chromatography technology; mass spectrometry studies of complexes
Reference: PMID 16387653

Subunits (4):
- MEAF6 (MYST/Esa1 associated factor 6): Chromatin modification-related protein MEAF6
- KAT7 (lysine acetyltransferase 7): Histone acetyltransferase KAT7
- JADE1 (jade family PHD finger 1): Protein Jade-1
- ING4 (inhibitor of growth family member 4): Inhibitor of growth protein 4

Complex: ING4 complex (ING4, JADE1, KAT7, MEAF6)
ING4 associates with the HBO1 HAT required for normal progression through S phase and the majority of histone H4 acetylation in vivo. ING subunits are probably crucial for acetylation of chromatin substrates.
Synonyms: ING4 complex (ING4, PHF17, HBO1, C1orf149)
Functions: mitotic cell cycle; angiogenesis; regulation of cell cycle
